AMP biosynthesis via salvage pathway in Staphylococcus aureus

Class: Purine metabolism

Sub-pathway: AMP from adenine
Step 1 of 1: Adenine phosphoribosyltransferase, gene apt, UniProt P68780, EC 2.4.2.7
  AMP + diphosphate = 5-phospho-alpha-D-ribose 1-diphosphate + adenine [RHEA:16609]
  Location: Cytoplasm
  Function: Catalyzes a salvage reaction resulting in the formation of AMP, that is energically less costly than de novo synthesis.
  Evidence for the pathway: by sequence model
